PA2047 regulon
Pseudomonas aeruginosa PAO1, Abasy Atlas

Regulator gene: transcriptional regulator

Activated targets (3):
- mexF (PA2494), resistance-nodulation-cell division (RND) multidrug efflux transporter MexF: strong evidence
- mexE (PA2493), resistance-nodulation-cell division (RND) multidrug efflux membrane fusion protein MexE: strong evidence
- oprN (PA2495), Multidrug efflux outer membrane protein OprN: strong evidence
